Isopentenyl diphosphate biosynthesis via DXP pathway in Janthinobacterium sp. (strain Marseille) (Minibacterium massiliensis)

Class: Isoprenoid biosynthesis

Sub-pathway: isopentenyl diphosphate from 1-deoxy-D-xylulose 5-phosphate
Step 1 of 6: 1-deoxy-D-xylulose 5-phosphate reductoisomerase, gene dxr (mma_2052), UniProt A6SZP5, EC 1.1.1.267
  1-deoxy-D-xylulose 5-phosphate + NADPH + H(+) => 2-C-methyl-D-erythritol 4-phosphate + NADP(+) [RHEA:13717]
  Cofactors: Mg(2+), Mn(2+)
  Evidence for the pathway: by sequence model
Step 3 of 6: 4-diphosphocytidyl-2-C-methyl-D-erythritol kinase, gene ispE (mma_3127), UniProt A6T2S0, EC 2.7.1.148
  4-CDP-2-C-methyl-D-erythritol + ATP = 4-CDP-2-C-methyl-D-erythritol 2-phosphate + ADP + H(+) [RHEA:18437]
  Evidence for the pathway: by sequence model
